Regulator: SKIL
Type: protein
Organism: Homo sapiens
Identifier: P12757
Protein name: Ski-like protein

Targets:
1. SKIL down-regulates SMAD1 by binding; target in SMAD1/4. PMID 12419246
2. SKIL down-regulates SMAD1/4 (complex) by binding. PMID 12419246, PMID 22298955
3. SKIL down-regulates the activity of SMAD2 by binding. PMID 12793438, PMID 10531062
4. SKIL down-regulates the activity of SMAD2/SMAD4 (complex) by binding. PMID 12793438
5. SKIL down-regulates the activity of SMAD3/SMAD4 (complex) by binding. PMID 12793438
6. SKIL down-regulates the activity of SMAD4 by binding. PMID 12793438, PMID 10531062
7. SKIL down-regulates SMAD5 by binding; target in SMAD1/4. PMID 12419246